Compound: N-Hexanoyl-L-homoserine lactone
KEGG compound C21197
Also called: C6-HSL; N-[(3S)-Tetrahydro-2-oxo-3-furanyl]-hexanamide

[Properties]
Formula: C10H17NO3
Exact mass: 199.1208
Mol weight: 199.25

[Pathways]
Quorum sensing (map02024)

[Classification]
Lipids > FA  Fatty acyls > FA08 Fatty amides > FA0803 Fatty acyl homoserine lactones

[Cross-references]
CAS: 147852-83-3
PubChem: 316933495
ChEBI: 181934
LIPIDMAPS: LMFA08030025
PDB-CCD: HL6[PDBj]
